Subunit: TPM3
Organism: Homo sapiens

Complexes listed under this subunit:
TPM3 x4 [PDB; PDB:6otn]
AQP2-binding multiprotein force generator complex: TPM3, TPM2, AIF1L [Compleat; PMID 15823548]